Glycodeoxycholic Acid
Mus musculus, Comparative Toxicogenomics Database, MeSH D006002

Interactions in context:
- POR gene mutant form results in increased abundance of Glycodeoxycholic Acid (PMID 25034404)
- SLCO1A1 protein affects the susceptibility to [Deoxycholic Acid results in increased abundance of Glycodeoxycholic Acid] (PMID 21914718)

Effects on cell and tissue processes:
- [1-Naphthylisothiocyanate affects bile acid metabolic process] which results in increased abundance of Glycodeoxycholic Acid, in Plasma (PMID 32579994)
- [beta-hexachlorocyclohexane affects bile acid metabolic process] which results in increased abundance of Glycodeoxycholic Acid, in Gallbladder (PMID 28392238)
- [Dichlorodiphenyl Dichloroethylene affects bile acid metabolic process] which results in increased abundance of Glycodeoxycholic Acid, in Gallbladder (PMID 28392238)
- SEW2871 inhibits the reaction [[1-Naphthylisothiocyanate affects bile acid metabolic process] which results in increased abundance of Glycodeoxycholic Acid], in Plasma (PMID 32579994)
- [Methamphetamine results in decreased regulation of bile acid metabolic process] which results in decreased abundance of Glycodeoxycholic Acid, in Cecum (PMID 35688268)
- [obeticholic acid results in decreased regulation of bile acid metabolic process] which results in decreased abundance of Glycodeoxycholic Acid, in Cecum (PMID 35688268)
- [diosbulbin B results in increased response to chemical] which results in increased abundance of Glycodeoxycholic Acid, in Plasma (PMID 32148032)
